Iron-sulfur cluster assembly enabled by ciao1 and mms19 Drer
GO-CAM causal activity model. Organism: Danio rerio.
Gene products: ciao1, mms19

Activities:
1. activity of ciao1 [mutant phenotype: PMID 38411040]
   is causally upstream of or within iron-sulfur cluster assembly [mutant phenotype: PMID 38411040]

2. activity of mms19 [mutant phenotype: PMID 38411040]
   is causally upstream of or within iron-sulfur cluster assembly [mutant phenotype: PMID 38411040]